Text mining of the figure suggests these Homo sapiens genes: MASP1, CR1, FH, C4A, C2, C3, C5, C6, C7, C9, CD59

Caption: Complement activation pathways. Each pathway results in formation of a C3 convertase that, after addition of C3b, becomes a C5 convertase. The generation of C5b starts the formation of membrane attack complex (C5b–9). Regulatory factors are in red. CR1, complement receptor 1; FD, factor D; MAC, membrane attack complex; MCP, membrane cofactor protein; P, properdin; DAF, decay accelerating factor; MBL, mannan-binding lectin; MASP, MBL-associated serine proteases.
Paper: The Origin and Activities of IgA1-Containing Immune Complexes in IgA Nephropathy. Barbora Knoppova, et al. Front Immunol. 2016;7:117. PMC4828451, F5
Pathway figure: Complement activation pathways
